Curated chemical-gene interactions, Comparative Toxicogenomics Database
Organism: organism not stated

The compound binds to protein modified form:
- APP (PMID 33098838)

Interactions in context:
- [the compound binds to APP protein modified form] affects the reaction [APP protein modified form binds to APP protein modified form] (PMID 33098838)

Compound: coralyne (MeSH C000666)
